ethylene glycol degradation

Organisms with evidence: Saccharomyces cerevisiae S288C, Escherichia coli str. K-12 substr. MG1655
Source: MetaCyc

Reaction steps:
1. ethylene glycol + NAD+ <=> glycolaldehyde + NADH + H+ (EC 1.1.1.77; GLYCOLALDREDUCT-RXN)
   enzyme: glycolaldehyde reductase [Saccharomyces cerevisiae], encoded by YLL056C; inhibited by Mn2+, Zn2+, Ni2+, Cu2+, Ca2+
   enzyme: glycolaldehyde reductase [Escherichia coli], encoded by fucO (b2799); cofactors: Fe2+; inhibited by Zn2+; located in cytosol
2. glycolaldehyde + H2O + NAD+ => glycolate + NADH + 2 H+ (EC 1.2.1.21; GLYCOLALD-DEHYDROG-RXN)
   enzyme: glycolaldehyde dehydrogenase [Escherichia coli], encoded by aldA (b1415); inhibited by Zn2+, glycolaldehyde; located in cytosol

Genes (3): YLL056C, fucO, aldA

Identifier: PWY0-1280
Pathway class: Alcohol Degradation
Part of: superpathway of glycol metabolism and degradation
Linked pathways: glycolate -> glycolate and glyoxylate degradation I -> glycolate and glyoxylate degradation II
Expected taxonomic range: Fungi; Archaea; Bacteria
